Reaction: Delphinidin-3-(p-coumaroyl)-rutinoside-5-glucoside = Petunidin-3-(p-coumaroyl)-rutinoside-5-glucoside
Not balanced or not checked.
Compounds:
- Delphinidin-3-(p-coumaroyl)-rutinoside-5-glucoside (MNXM1364318; seedM:cpd15010), C42H46O23, charge 0, SMILES C[C@@H]1O[C@@H](OC[C@H]2O[C@@H](OC3=C(C4=CC(O)=C(O)C(O)=C4)OC4=CC(=O)C=C(O[C@@H]5O[C@H](CO)[C@@H](O)[C@H](O)[C@H]5O)C4=C3)[C@H](O)[C@@H](O)[C@@H]2O)[C@H](O)[C@H](O)[C@H]1OC(=O)/C=C/C1=CC=C(O)C=C1
- Petunidin-3-(p-coumaroyl)-rutinoside-5-glucoside (MNXM73434; chebi:80431), C43H49O23, charge 1, SMILES COC1=C(O)C(O)=CC(C2=[O+]C3=CC(O)=CC(O[C@@H]4O[C@H](CO)[C@@H](O)[C@H](O)[C@H]4O)=C3C=C2O[C@@H]2O[C@H](CO[C@@H]3O[C@@H](C)[C@H](OC(=O)/C=C/C4=CC=C(O)C=C4)[C@@H](O)[C@H]3O)[C@@H](O)[C@H](O)[C@H]2O)=C1

The same reaction in each source database:
- ModelSEED: Delphinidin-3-(p-coumaroyl)-rutinoside-5-glucoside = Petunidin-3-(p-coumaroyl)-rutinoside-5-glucoside

Names: R07905
EC numbers: 2.1.1.-
Source identifiers: ModelSEED rxn07695
MetaNetX MNXR196058
